ITCH-NDFIP1-UBE2L3 complex
Homo sapiens, CORUM

Synonyms: ITCH-NDFIP1-UBCH7 complex
Functions: negative regulation of inflammatory response to antigenic stimulus
Disease: Results suggest that the ITCH-NDFIP1-UBE2L3 complex is essential for effective termination of the inflammatory response.
Cell line: Bone marrow–derived macrophages
Purification: pull down
Reference: PMID 25632008

Subunits (3):
- ITCH (itchy E3 ubiquitin protein ligase): E3 ubiquitin-protein ligase Itchy homolog
- NDFIP1 (Nedd4 family interacting protein 1): NEDD4 family-interacting protein 1
- UBE2L3 (ubiquitin conjugating enzyme E2 L3): Ubiquitin-conjugating enzyme E2 L3
